N-acetylneuraminate degradation in Yersinia enterocolitica serotype O:8 / biotype 1B (strain NCTC 13174 / 8081)

Class: Amino-sugar metabolism

Sub-pathway: D-fructose 6-phosphate from N-acetylneuraminate
Step 5 of 5: Glucosamine-6-phosphate deaminase, gene nagB (YE2979), UniProt A1JQE8, EC 3.5.99.6
  alpha-D-glucosamine 6-phosphate + H2O = beta-D-fructose 6-phosphate + NH4(+) [RHEA:12172]
  Regulation: Allosterically activated by N-acetylglucosamine 6-phosphate (GlcNAc6P).
  Evidence for the pathway: by sequence model
